# DVU3023 regulon

Organism: Desulfohalobium retbaense DSM 5692
Source: RegPrecise 3
Regulator type: Transcription factor
Size: 9 genes in 1 operons
Method: comparative genomics reconstruction; positions are relative to the first gene's start codon

Regulated operons:
Operon lldP-glcD-glcF-por-pta-ackA-Dret_1033-lldG-lldEF
  Sites: TGTCTGAACTCCAGGACA at -532 (score 4.4); AGGCCCAATTCCCAGACA at -362 (score 4.4); TGTCCGCTATCCAGGACA at -174 (score 4.9)
  lldP (Dret_1039): L-lactate permease
  glcD (Dret_1038): Glycolate dehydrogenase (EC 1.1.99.14), subunit GlcD
  glcF (Dret_1037): Glycolate dehydrogenase (EC 1.1.99.14), iron-sulfur subunit GlcF
  por (Dret_1036): Pyruvate-flavodoxin oxidoreductase (EC 1.2.7.-)
  pta (Dret_1035): Phosphate acetyltransferase (EC 2.3.1.8)
  ackA (Dret_1034): Acetate kinase (EC 2.7.2.1)
  Dret_1033: BioD-like N-terminal domain of phosphotransacetylase
  lldG (Dret_1032): L-lactate dehydrogenase, hypothetical protein subunit LldG
  lldEF (Dret_1031): L-lactate dehydrogenase, Fe-S oxidoreductase subunit LldE / L-lactate dehydrogenase, Iron-sulfur cluster-binding subunit LldF

Biological process: Lactate utilization
Effector: Lactate
Regulator family: Fis
Regulator locus tag: Dret_0776
Regulog: DVU3023 - Desulfovibrionales
